# Melanocortin-2 receptor accessory protein 2 (gene MRAP2, UniProt Q96G30, HMDBP12754); also called MC2R accessory protein 2

Organism: Homo sapiens
Specific function: Modulator of melanocortin receptor 4 (MC4R), a receptor involved in energy homeostasis. Plays a central role in the control of energy homeostasis and body weight regulation by increasing ligand-sensitivity of MC4R and MC4R-mediated generation of cAMP (By similarity). May also act as a negative regulator of MC2R: competes with MRAP for binding to MC2R and impairs the binding of corticotropin (ACTH) to MC2R. May also regulate activity of other melanocortin receptors (MC1R, MC3R and MC5R); however, additional evidence is required in vivo.
Domains: MRAP (PF15183)

## Gene Ontology
Biological process: regulation of adenylate cyclase-activating G protein-coupled receptor signaling pathway; positive regulation of adenylate cyclase-activating G protein-coupled receptor signaling pathway; negative regulation of protein localization to plasma membrane; negative regulation of adenylate cyclase-activating G protein-coupled receptor signaling pathway; energy homeostasis; feeding behavior; protein localization to plasma membrane; energy reserve metabolic process
Cellular component: endoplasmic reticulum membrane; endoplasmic reticulum; plasma membrane; integral to membrane
Molecular function: corticotropin hormone receptor binding; signaling receptor regulator activity; type 1 melanocortin receptor binding; type 3 melanocortin receptor binding; type 4 melanocortin receptor binding; type 5 melanocortin receptor binding; identical protein binding

## References
PMID 14574404, PMID 14702039, PMID 15489334, PMID 23186163, PMID 19329486, PMID 20371771, PMID 23869016